# Tricarboxylate transport protein, mitochondrial (gene SLC25A1, UniProt P79110, BMDBP02161)

Organism: Bos taurus
Type: enzyme
General function: Involved in binding
Specific function: Involved in citrate-H(+)/malate exchange. Important for the bioenergetics of hepatic cells as it provides a carbon source for fatty acid and sterol biosyntheses, and NAD(+) for the glycolytic pathway.

## Associated metabolites
Citric acid

## Pathways
LPS and Citrate Signaling and Inflammation (SMP0120946)